A mathematical model

Component T
  values: T = 0.1, k = 10 first order rate constant, r = 0.5 first order rate constant, d = 0.1 first order rate constant, gamma = 1 first order rate constant
  d(T)/dtime = r * T * (1 - T * 1 / k) - d * T - gamma * T * C
Component A
  values: A = 1, lambda = 1 first order rate constant, delta_1 = 0.1 first order rate constant
  d(A)/dtime = lambda - delta_1 * A - alpha * A * T
Component A_star
  values: A_star = 2, delta_2 = 1.5 first order rate constant
  d(A_star)/dtime = alpha * A * T - delta_2 * A_star
Component C
  values: C = 0.015, eta = 2 first order rate constant, epsilon = 1, q = 0.5 first order rate constant, mu = 0.1 first order rate constant
  d(C)/dtime = eta * A_star * C / (epsilon * C + 1) - q * T * C - mu * C
Component ratio
  R = C * A_star / (q * 1 * T)
Component kinetic_parameters
  values: alpha = 0.05 first order rate constant

This is A dynamical perspective of CTL cross-priming and regulation: implications for cancer immunology (CellML model, repository ModelEngineering/ExplorerSB).

Publication: PMID 12706524

This model runs in OpenCell and COR with no errors or warnings. The units have been checked and are consistent. This model is very sensitive to initial conditions (not all of which are listed in the paper.) The model can produce similar graphs to figure 1 in the paper using the parameter values listed in the caption and the following initial conditions: 1(a) T = 0.1, C = 0.015, A = 1, A* = 2, alpha = 0.05. 1(b) T = 0.1, C = 0.1, A = 1, A* = 2, alpha = 0.1, r = 10, eta = 10. 1(c) T = 0.1, C = 0.1, A = 1, A* = 1, alpha = 0.2.
The model can also be used to reproduce the 3 parts of figure 4 using the parameters listed and the following initial conditions: 1(a) T = 0.1, C = 0.001. 1(b) T = 0.1, C = 0.8. 1(c) T = 0.1, C = 0.1.
ABSTRACT: Cytotoxic T lymphocytes (CTL) responses are required to fight many diseases such as viral infections and tumors. At the same time, they can cause disease when induced inappropriately. Which factors regulate CTL and decide whether they should remain silent or react is open to debate. The phenomenon called cross-priming has received attention in this respect. That is, CTL expansion occurs if antigen is recognized on the surface of professional antigen presenting cells (APCs). This is in contrast to direct presentation where antigen is seen on the surface of the target cells (e.g. infected cells or tumor cells). Here we introduce a mathematical model, which takes the phenomenon of cross-priming into account. We propose a new mechanism of regulation which is implicit in the dynamics of the CTL: According to the model, the ability of a CTL response to become established depends on the ratio of cross-presentation to direct presentation of the antigen. If this ratio is relatively high, CTL responses are likely to become established. If this ratio is relatively low, tolerance is the likely outcome. The behavior of the model includes a parameter region where the outcome depends on the initial conditions. We discuss our results with respect to the idea of self/non-self discrimination and the danger signal hypothesis. We apply the model to study the role of CTL in cancer initiation, cancer evolution/progression, and therapeutic vaccination against cancers.
The original paper reference is cited below:
A dynamical perspective of CTL cross-priming and regulation: implications for cancer immunology, Dominik Wodarz and Vincent A. A. Jansen, 2003, Immunology Letters PubMed ID: 12706524